A KEGG ortholog group

## Reactions catalysed
- Squalene + 2 Ferrocytochrome b5 + Oxygen + 2 H+ <=> (S)-2,3-Epoxysqualene + 2 Ferricytochrome b5 + H2O (R12355)

## Pathways
- Steroid biosynthesis (map00100)
- Metabolic pathways (map01100)
- Biosynthesis of secondary metabolites (map01110)

## Functional classification
- Enzymes > 1. Oxidoreductases > 1.14  Acting on paired donors, with incorporation or reduction of molecular oxygen > 1.14.19  With oxidation of a pair of donors resulting in the reduction of O2 to two molecules of water > 1.14.19.-

The ortholog described above: alternative squalene epoxidase
KEGG ortholog K23485
Symbol: AltSQE
EC: 1.14.19.-

## Cross-references
- RN: R12355
- COG: COG3000

## References
- Pollier J et al. A widespread alternative squalene epoxidase participates in eukaryote steroid biosynthesis. Nat Microbiol 4:226-233 (2019) PMID:30478288
